17-N,N-diethylcarbamoyl-4-methyl-4-azaandrostane-3-one
Homo sapiens, Comparative Toxicogenomics Database, MeSH C031563

17-N,N-diethylcarbamoyl-4-methyl-4-azaandrostane-3-one results in decreased activity of protein:
- SRD5A1 (PMID 8142312)
